Protein: DUSP4 (dual specificity phosphatase 4)
Species: Homo sapiens
Database: PhosphoSitePlus regulatory sites
Protein type: EC 3.1.3.16; EC 3.1.3.48; PHOSPHATASE; Protein phosphatase, dual-specificity
UniProt: Q13115

Modified sites with a known effect (2):
- S386 phosphorylation: SSLPYLHsPITTSPS | function: protein stabilization | PMID 25204653
- S391 phosphorylation: LHSPITTsPSC____ | function: protein stabilization | PMID 25204653
